Organism: Homo sapiens

Regulation collected from pathway and interaction resources:
- Binding partners, no direction known: EWSR1 [HPRD, SPIKE; PMID 16189514, 16713569]; SMAD1 [HPRD, SPIKE; PMID 15231748, 16713569]; UBQLN4 [HPRD, SPIKE; PMID 16713569]

Intercellular roles and location: intracellular, transmembrane

Target: ZDHHC3
Identifier: Q9NYG2
Protein name: Palmitoyltransferase ZDHHC3